Pathway figure: Do or Die: HPV E5, E6 and E7 in Cell Death Evasion
Paper: Do or Die: HPV E5, E6 and E7 in Cell Death Evasion. Josipa Skelin, et al. Pathogens. 2022 Sep;11(9):1027. PMC9502459, F1
Candidate Homo sapiens genes, from OCR of the figure and alias matching: TRAF2, TRADD, FAS, BID, BAX, BAD

Caption: HPV oncoproteins interfere with apoptosis through a variety of mechanisms. E6 (yellow) induces the proteasomal inactivation of p53, the internal detector of cellular stress, and by this activity, it impacts the expression of survivin, YY1 and Cdc2. E6 also degrades the pro-apoptotic proteins BAK, AIF and c-MYC, and cooperates with E5 in inhibiting FAS-mediated apoptosis. By inhibiting TNF-triggered apoptosis, E6 effectively abrogates the external apoptotic pathway and by blocking procaspase activation, it stops the downstream signaling. E6 also utilizes its PDZ-binding motif (PBM) to degrade PDZ domain-containing proteins, leading to the disruption of the apoptotic cascade. E7 (blue) abrogates the binding of SIVA-1 to BCL-XL and thereby prevents the neutralization of anti-apoptotic effects of BCL-XL. E5 (pink) impacts the internal and external apoptotic pathways by inducing the degradation of the pro-apoptotic protein BAK, and impairing the signaling from FAS- and TRAIL-ligands.
